Glycogen degradation: steps and enzymes across species

Class: Glycan degradation. Curated in 62 organisms.

Members:
- Glycogen debranching enzyme (EC 3.2.1.196), 62 proteins: Hydrolysis of (1->6)-alpha-D-glucosidic linkages to branches with degrees of polymerization of three or four glucose residues in limit dextrin.
